MNXR170255: protein adenylyltransferase

Reaction: L-threonyl-[protein] (MNXM1090235) + ATP (MNXM3) = 3-O-(5'-adenylyl)-L-threonyl-[protein] (MNXM1090766) + diphosphate (MNXM11)
Not balanced or not checked.
Compounds:
- L-threonyl-[protein] (MNXM1090235; rheaG:11060)
- ATP (MNXM3; chebi:30616), C10H12N5O13P3, charge -4, SMILES NC1=NC=NC2=C1N=CN2[C@@H]1O[C@H](COP(=O)([O-])OP(=O)([O-])OP(=O)([O-])[O-])[C@@H](O)[C@H]1O
- 3-O-(5'-adenylyl)-L-threonyl-[protein] (MNXM1090766; rheaG:13847)
- diphosphate (MNXM11; chebi:33019), HO7P2, charge -3, SMILES [H]OP(=O)([O-])OP(=O)([O-])[O-]
EC numbers: 2.7.7.108 (protein adenylyltransferase)

The same reaction in each source database:
- Rhea 54292: L-threonyl-[protein] + ATP = 3-O-(5'-adenylyl)-L-threonyl-[protein] + diphosphate
